Classical MAPK signaling pathway altered by 15 μM 7KCh treatment in mRPE cells and reversion effect exerted by 10 μM SA over this modulation
Identification of 7-Ketocholesterol-Modulated Pathways and Sterculic Acid Protective Effect in Retinal Pigmented Epithelium Cells by Using Genome-Wide Transcriptomic Analysis. Ana Pariente, et al. Int J Mol Sci. 2023 Apr;24(8). PMC10144535, F7

Classical MAPK signaling pathway altered by 15 μM 7KCh treatment in mRPE cells and reversion effect exerted by 10 μM SA over this modulation. In red, proteins expressed at higher levels than control. In green, proteins expressed at lower levels than control. Reprinted and modified with permission from Kyoto Encyclopedia of Genes and Genomes (KEGG). Copyright 2013, KEGG, Kyoto, Japan.

Automatic matches of the figure's words to Homo sapiens gene names (unchecked): GRB2, MPL, SRF, NEB, ELK1
